5-Oxoavermectin ''2a'' aglycone (cpd08767) in ModelSEED biochemistry

formula C34H48O9, charge 0, mass 600.0; SMILES CCC(C)[C@H]1O[C@@]2(C[C@@H]3C[C@@H](C/C=C(\C)[C@@H](O)[C@@H](C)/C=C/C=C4\CO[C@@H]5C(=O)C(C)=C[C@@H](C(=O)O3)[C@]45O)O2)C[C@H](O)[C@@H]1C; InChIKey AWFYDDCOWUMYCB-ILCSDPHRSA-N

KEGG C11970

Formed in:
- NADPH + O2 + 6,8a-Seco-6,8a-deoxy-5-oxoavermectin ''2a'' aglycone => H2O + NADP + H+ + 5-Oxoavermectin ''2a'' aglycone (rxn04326, EC 1.14.-.-)
Consumed in:
- NADPH + H+ + 5-Oxoavermectin ''2a'' aglycone <=> NADP + Avermectin B2a aglycone (rxn04333)